AGPAT1 (Homo sapiens): relations recorded in Recon X
Pathway Commons derived these pairs by rule from the database's reactions. Any PMIDs belong to those reactions, and may not test the pair.

AGPAT1 catalyses a step that follows the step catalysed by SLC27A4 [PMID 9, 2009, 10518211, 12856180, 20086080].
AGPAT1 catalyses a step that precedes the step catalysed by AACS [PMID 838734, 7061490, 9212163, 9461603, 10843999, 12623130 and 11 more]; ACAT2 [PMID 838734, 15733928]; ACLY [PMID 838734, 1371749, 2295639, 9212163, 9461603, 15367102 and 15 more]; ACOT12 [PMID 238571, 2901103, 10843999, 14086739]; ACOT6 [PMID 9153233, 10092594, 10578051, 10817395, 10944470, 11013297 and 4 more]; ACP2 [PMID 3741411, 6884990, 10884298, 12239217, 12543708, 15026425]; ACP3 [PMID 3741411, 6884990, 10884298, 12239217, 12543708, 15026425]; ACP5 [PMID 3741411, 6884990, 10884298, 12239217, 12543708, 15026425]; ACP6 [PMID 3741411, 6884990, 10884298, 12239217, 12543708, 15026425]; ACSBG2 [PMID 838734, 9212163, 9461603, 10954726, 12975357, 15367102 and 11 more]; ACSL1 [PMID 838734, 1531127, 9212163, 9461603, 10548543, 15292367 and 11 more]; ACSL3 [PMID 838734, 1531127, 9212163, 9461603, 10548543, 11889465 and 15 more]; ACSL4 [PMID 9212163, 9461603, 11889465, 12525535, 15292367, 15367102 and 10 more]; ACSL5 [PMID 1531127, 9212163, 9461603, 10548543, 15367102, 16495223 and 9 more]; ACSS2 [PMID 838734, 9212163, 9461603, 10843999, 12623130, 15367102 and 8 more]; ALDH1A3 [PMID 6884990, 12810727]; ALDH3A1 [PMID 838734, 6884990, 12810727]; ALDH3B1 [PMID 838734, 6884990, 12810727]; ALDH3B2 [PMID 838734, 6884990, 12810727]; ALPG [PMID 3741411, 6884990, 10884298, 12239217, 12543708, 15026425]; ALPI [PMID 3741411, 6884990, 10884298, 12239217, 12543708, 15026425]; ALPL [PMID 3741411, 6884990, 10884298, 12239217, 12543708, 15026425]; ALPP [PMID 3741411, 6884990, 10884298, 12239217, 12543708, 15026425]; BAAT [PMID 9153233, 10092594, 10578051, 10817395, 10884298, 10944470 and 6 more]; CDS1 [PMID 3718705, 9115637, 9212163, 9407135, 9461603, 15367102 and 8 more].
AGPAT1 catalyses a step that precedes the step catalysed by CHAT [PMID 10861222]; CPT1A [PMID 44, 838734, 3955080, 7551818, 7977144, 8214594 and 30 more]; CPT1B [PMID 44, 838734, 3955080, 7551818, 7977144, 8214594 and 30 more]; CPT1C [PMID 44, 838734, 3955080, 7551818, 7977144, 8214594 and 29 more]; CPT2 [PMID 44, 838734, 1528846, 3955080, 7551818, 7977144 and 30 more]; DGKA; DGKB; DGKD; DGKG; DGKH; DGKI; DGKQ; DGKZ; ENPP1 [PMID 3741411, 6884990, 10884298, 12239217, 12543708, 15026425]; FASN [PMID 11756679, 15507492]; GLYCTK [PMID 4561013, 12815048]; GPD2 [PMID 1924964, 2009071, 2884217, 7341659, 10843999]; IDH1 [PMID 1735445, 1988962, 2355017, 6361812, 7892212]; IDH2 [PMID 1735445, 1988962, 2355017, 6361812, 7892212]; LEFTY1 [PMID 438652, 6173037, 10749848, 10884298, 15026425]; NUDT12 [PMID 3741411, 6884990, 10884298, 12239217, 12543708, 15026425]; PLD2 [PMID 3135804, 11182251]; PLPP1; PLPP2; PLPP3.
AGPAT1 catalyses a step that precedes the step catalysed by PYCR1 [PMID 438652, 6173037, 10749848, 10884298, 15026425]; PYCR2 [PMID 438652, 6173037, 10749848, 10884298, 15026425]; PYCR3 [PMID 438652, 6173037, 10749848, 10884298, 15026425]; SLC25A16 [PMID 9212163, 9461603, 11158296, 14598172, 15367102, 16495223 and 9 more]; SLC27A2 [PMID 838734, 9212163, 9461603, 10198260, 10479480, 10749848 and 17 more]; SLC27A3 [PMID 16357361, 16868315, 17495600, 17901542]; SLC27A4 [PMID 9, 2009, 838734, 10518211, 12856180, 15653672 and 5 more]; SLC27A5 [PMID 838734, 9212163, 9461603, 10479480, 10749848, 11980911 and 13 more]; SLC27A6 [PMID 16357361, 16868315, 17495600, 17901542].
AGPAT1 controls consumption of 1-octadec-9-enoylglycero-3-phosphate.
AGPAT1 controls production of coenzyme A(4-) [PMID 838734, 9212163, 9461603, 15367102, 16495223, 16620771 and 6 more]; phosphatidate(2-) [PMID 9212163, 9461603, 15367102, 16495223, 16620771, 16704971 and 5 more].